Biphenyl: biotransformation pathway (enviPath, EAWAG-BBD)

Biphenyl is an aromatic hydrocarbon with some toxicity. A number of bacteria are able to initiate the degradation of the compound by adding molecular oxygen to the ring. Pseudomonia sp. strain LB 400 is particularly noteworthy. It encodes four enzymes and catabolizes biphenyl to benzoate and 2-hydroxypenta-2,4-dienoate through four steps, often called the biphenyl upper pathway. Interestingly, after growth with biphenyl, many bacteria can oxidize polychlorinated biphenyls (PCBs), a group of man-made compounds composed of biphenyl molecules containing from 1 to 10 chlorines, and persistent and toxic in biophere. It has been shown that PCBs follow the same catabolic pathway as biphenyl and use the same enzymes. Biphenyl dioxygenase plays a critical role in PCB degradation by catalyzing the first step. Its activity varies depending on the number of chlorines and their positions on the aromatic ring. The EAWAG-BBD also contains the biodegradation pathway for one model PCB, 4-chlorobiphenyl. This pathway is a description of the upper pathway for metabolism of biphenyl as encoded by the bph locus of Pseudomonas sp. strain LB400 as described by [http://www.ncbi.nlm.nih.gov/pubmed/95344182|Seeger, et al. (1995)].